GAS2L1P2 (Homo sapiens): relations recorded in Comparative Toxicogenomics Database

GAS2L1P2 is affected by valproic acid [PMID 29154799].